Cell Envelope Biosynthesis in an unnamed organism (part 1 of 2)
Subsystem of  (BioModels MODEL2408040001), a genome-scale metabolic model of an unnamed organism. It holds 238 reactions and 56 genes.

- NADPH + H+ + Acetoacetyl-ACP ⇌ NADP+ + (3R)-3-Hydroxyacyl-[acyl-carrier protein] in the cytoplasm. 3-oxoacyl-[acyl-carrier-protein] reductase (n-C4:0) (EC 1.1.1.100), encoded by SCO1815 or SCO1345 or SCO1346 or SCO4501 or SCO1831 or SCO4681 or SCO0330.
- (3R)-3-Hydroxyacyl-[acyl-carrier protein] → H2O + But-2-enoyl-[acyl-carrier protein] in the cytoplasm. 3-hydroxyacyl-[acyl-carrier-protein] dehydratase (n-C4:0) (EC 4.2.1.58), no gene assigned.
- H+ + NADH + But-2-enoyl-[acyl-carrier protein] → NAD+ + Butyryl-ACP (n-C4:0ACP) in the cytoplasm. enoyl-[acyl-carrier-protein] reductase (NADH) (n-C4:0) (EC 1.3.1.9), encoded by SCO1814.
- H+ + Malonyl-[acyl-carrier protein] + Butyryl-ACP (n-C4:0ACP) → CO2 + 3-Oxohexanoyl-[acyl-carrier protein] + acyl carrier protein in the cytoplasm. 3-oxoacyl-[acyl-carrier-protein] synthase (n-C6:0) (EC 2.3.1.41), encoded by SCO0548 or (SCO2390 or SCO1266).
- NADPH + H+ + 3-Oxohexanoyl-[acyl-carrier protein] ⇌ NADP+ + (R)-3-Hydroxyhexanoyl-[acyl-carrier protein] in the cytoplasm. 3-oxoacyl-[acyl-carrier-protein] reductase (n-C6:0) (EC 1.1.1.100), encoded by SCO1815 or SCO1345 or SCO1346 or SCO4501 or SCO1831 or SCO4681 or SCO0330.
- (R)-3-Hydroxyhexanoyl-[acyl-carrier protein] → H2O + trans-Hex-2-enoyl-[acyl-carrier protein] in the cytoplasm. 3-hydroxyacyl-[acyl-carrier-protein] dehydratase (n-C6:0) (EC 4.2.1.58), no gene assigned.
- H+ + NADH + trans-Hex-2-enoyl-[acyl-carrier protein] → NAD+ + Hexanoyl-ACP (n-C6:0ACP) in the cytoplasm. enoyl-[acyl-carrier-protein] reductase (NADH) (n-C6:0) (EC 1.3.1.9), encoded by SCO1814.
- H+ + Malonyl-[acyl-carrier protein] + Hexanoyl-ACP (n-C6:0ACP) → CO2 + 3-Oxooctanoyl-[acyl-carrier protein] + acyl carrier protein in the cytoplasm. 3-oxoacyl-[acyl-carrier-protein] synthase (n-C8:0) (EC 2.3.1.41), encoded by SCO0548 or (SCO2390 or SCO1266).
- NADPH + H+ + 3-Oxooctanoyl-[acyl-carrier protein] ⇌ NADP+ + (R)-3-Hydroxyoctanoyl-[acyl-carrier protein] in the cytoplasm. 3-oxoacyl-[acyl-carrier-protein] reductase (n-C8:0) (EC 1.1.1.100), encoded by SCO1815 or SCO1345 or SCO1346 or SCO4501 or SCO1831 or SCO4681 or SCO0330.
- (R)-3-Hydroxyoctanoyl-[acyl-carrier protein] → H2O + trans-Oct-2-enoyl-[acyl-carrier protein] in the cytoplasm. 3-hydroxyacyl-[acyl-carrier-protein] dehydratase (n-C8:0) (EC 4.2.1.58), no gene assigned.
- H+ + NADH + trans-Oct-2-enoyl-[acyl-carrier protein] → NAD+ + Octanoyl-ACP (n-C8:0ACP) in the cytoplasm. enoyl-[acyl-carrier-protein] reductase (NADH) (n-C8:0) (EC 1.3.1.9), encoded by SCO1814.
- H+ + Malonyl-[acyl-carrier protein] + Octanoyl-ACP (n-C8:0ACP) → CO2 + 3-Oxodecanoyl-[acyl-carrier protein] + acyl carrier protein in the cytoplasm. 3-oxoacyl-[acyl-carrier-protein] synthase (n-C10:0) (EC 2.3.1.41), encoded by SCO0548 or (SCO2390 or SCO1266).
- NADPH + H+ + 3-Oxodecanoyl-[acyl-carrier protein] ⇌ NADP+ + (R)-3-Hydroxydecanoyl-[acyl-carrier protein] in the cytoplasm. 3-oxoacyl-[acyl-carrier-protein] reductase (n-C10:0) (EC 1.1.1.100), encoded by SCO1815 or SCO1345 or SCO1346 or SCO4501 or SCO1831 or SCO4681 or SCO0330.
- (R)-3-Hydroxydecanoyl-[acyl-carrier protein] → H2O + trans-Dec-2-enoyl-[acyl-carrier protein] in the cytoplasm. 3-hydroxyacyl-[acyl-carrier-protein] dehydratase (n-C10:0) (EC 4.2.1.58), no gene assigned.
- H+ + NADH + trans-Dec-2-enoyl-[acyl-carrier protein] → NAD+ + Decanoyl-ACP (n-C10:0ACP) in the cytoplasm. enoyl-[acyl-carrier-protein] reductase (NADH) (n-C10:0) (EC 1.3.1.9), encoded by SCO1814.
- H+ + Malonyl-[acyl-carrier protein] + Decanoyl-ACP (n-C10:0ACP) → CO2 + 3-Oxododecanoyl-[acyl-carrier protein] + acyl carrier protein in the cytoplasm. 3-oxoacyl-[acyl-carrier-protein] synthase (n-C12:0) (EC 2.3.1.41), encoded by SCO0548 or (SCO2390 or SCO1266).
- NADPH + H+ + 3-Oxododecanoyl-[acyl-carrier protein] ⇌ NADP+ + (R)-3-Hydroxydodecanoyl-[acyl-carrier protein] in the cytoplasm. 3-oxoacyl-[acyl-carrier-protein] reductase (n-C12:0) (EC 1.1.1.100), encoded by SCO1815 or SCO1345 or SCO1346 or SCO4501 or SCO1831 or SCO4681 or SCO0330.
- (R)-3-Hydroxydodecanoyl-[acyl-carrier protein] → H2O + trans-Dodec-2-enoyl-[acyl-carrier protein] in the cytoplasm. 3-hydroxyacyl-[acyl-carrier-protein] dehydratase (n-C12:0) (EC 4.2.1.58), no gene assigned.
- H+ + NADH + trans-Dodec-2-enoyl-[acyl-carrier protein] → NAD+ + Dodecanoyl-ACP (n-C12:0ACP) in the cytoplasm. enoyl-[acyl-carrier-protein] reductase (NADH) (n-C12:0) (EC 1.3.1.9), encoded by SCO1814.
- H+ + Malonyl-[acyl-carrier protein] + Dodecanoyl-ACP (n-C12:0ACP) → CO2 + 3-Oxotetradecanoyl-[acyl-carrier protein] + acyl carrier protein in the cytoplasm. 3-oxoacyl-[acyl-carrier-protein] synthase (n-C14:0) (EC 2.3.1.41), encoded by SCO0548 or (SCO2390 or SCO1266).
- NADPH + H+ + 3-Oxotetradecanoyl-[acyl-carrier protein] ⇌ NADP+ + (R)-3-Hydroxytetradecanoyl-[acyl-carrier protein] in the cytoplasm. 3-oxoacyl-[acyl-carrier-protein] reductase (n-C14:0) (EC 1.1.1.100), encoded by SCO1815 or SCO1345 or SCO1346 or SCO4501 or SCO1831 or SCO4681 or SCO0330.
- (R)-3-Hydroxytetradecanoyl-[acyl-carrier protein] → H2O + trans-Tetradec-2-enoyl-[acyl-carrier protein] in the cytoplasm. 3-hydroxyacyl-[acyl-carrier-protein] dehydratase (n-C14:0) (EC 4.2.1.58), no gene assigned.
- H+ + NADH + trans-Tetradec-2-enoyl-[acyl-carrier protein] → NAD+ + Myristoyl-ACP (n-C14:0ACP) in the cytoplasm. enoyl-[acyl-carrier-protein] reductase (NADH) (n-C14:0) (EC 1.3.1.9), encoded by SCO1814.
- H+ + Malonyl-[acyl-carrier protein] + Myristoyl-ACP (n-C14:0ACP) → CO2 + 3-Oxohexadecanoyl-[acyl-carrier protein] + acyl carrier protein in the cytoplasm. 3-oxoacyl-[acyl-carrier-protein] synthase (n-C16:0) (EC 2.3.1.41), encoded by SCO0548 or (SCO2390 or SCO1266).
- NADPH + H+ + 3-Oxohexadecanoyl-[acyl-carrier protein] ⇌ NADP+ + R-3-hydroxypalmitoyl-[acyl-carrier protein] in the cytoplasm. 3-oxoacyl-[acyl-carrier-protein] reductase (n-C16:0) (EC 1.1.1.100), encoded by SCO1815 or SCO1345 or SCO1346 or SCO4501 or SCO1831 or SCO4681 or SCO0330.
- R-3-hydroxypalmitoyl-[acyl-carrier protein] → H2O + trans-Hexadec-2-enoyl-[acyl-carrier protein] in the cytoplasm. 3-hydroxyacyl-[acyl-carrier-protein] dehydratase (n-C16:0) (EC 4.2.1.58), no gene assigned.
- H+ + NADH + trans-Hexadec-2-enoyl-[acyl-carrier protein] → NAD+ + Palmitoyl-ACP (n-C16:0ACP) in the cytoplasm. enoyl-[acyl-carrier-protein] reductase (NADH) (n-C16:0) (EC 1.3.1.9), encoded by SCO1814.
- H+ + Malonyl-[acyl-carrier protein] + Palmitoyl-ACP (n-C16:0ACP) → CO2 + 3-Oxooctadecanoyl-[acyl-carrier protein] + acyl carrier protein in the cytoplasm. 3-oxoacyl-[acyl-carrier-protein] synthase (n-C18:0) (EC 2.3.1.41), encoded by SCO0548 or (SCO2390 or SCO1266).
- NADPH + H+ + 3-Oxooctadecanoyl-[acyl-carrier protein] ⇌ NADP+ + (R)-3-Hydroxyoctadecanoyl-[acyl-carrier protein] in the cytoplasm. 3-oxoacyl-[acyl-carrier-protein] reductase (n-C18:0) (EC 1.1.1.100), encoded by SCO1815 or SCO1345 or SCO1346 or SCO4501 or SCO1831 or SCO4681 or SCO0330.
- (R)-3-Hydroxyoctadecanoyl-[acyl-carrier protein] → H2O + trans-octadec-2-enoyl-[acyl-carrier protein] in the cytoplasm. 3-hydroxyacyl-[acyl-carrier-protein] dehydratase (n-C18:0) (EC 4.2.1.58), no gene assigned.
- H+ + NADH + trans-octadec-2-enoyl-[acyl-carrier protein] → NAD+ + Octadecanoyl-ACP (n-C18:0ACP) in the cytoplasm. enoyl-[acyl-carrier-protein] reductase (NADH) (n-C18:0) (EC 1.3.1.9), encoded by SCO1814.
- NADPH + H+ + trans-octadec-2-enoyl-[acyl-carrier protein] → NADP+ + Octadecanoyl-ACP (n-C18:0ACP) in the cytoplasm. enoyl-[acyl-carrier-protein] reductase (NADPH) (n-C18:0) (EC 1.3.1.10), encoded by SCO1814.
- NADPH + H+ + trans-Hexadec-2-enoyl-[acyl-carrier protein] → NADP+ + Palmitoyl-ACP (n-C16:0ACP) in the cytoplasm. enoyl-[acyl-carrier-protein] reductase (NADPH) (n-C16:0) (EC 1.3.1.10), encoded by SCO1814.
- NADPH + H+ + trans-Tetradec-2-enoyl-[acyl-carrier protein] → NADP+ + Myristoyl-ACP (n-C14:0ACP) in the cytoplasm. enoyl-[acyl-carrier-protein] reductase (NADPH) (n-C14:0) (EC 1.3.1.10), encoded by SCO1814.
- NADPH + H+ + trans-Dodec-2-enoyl-[acyl-carrier protein] → NADP+ + Dodecanoyl-ACP (n-C12:0ACP) in the cytoplasm. enoyl-[acyl-carrier-protein] reductase (NADPH) (n-C12:0) (EC 1.3.1.10), encoded by SCO1814.
- NADPH + H+ + trans-Dec-2-enoyl-[acyl-carrier protein] → NADP+ + Decanoyl-ACP (n-C10:0ACP) in the cytoplasm. enoyl-[acyl-carrier-protein] reductase (NADPH) (n-C10:0) (EC 1.3.1.10), encoded by SCO1814.
- trans-Dec-2-enoyl-[acyl-carrier protein] ⇌ cis-dec-3-enoyl-[acyl-carrier protein] (n-C10:1) in the cytoplasm. trans-2-decenoyl-ACP isomerase, no gene assigned.
- H+ + Malonyl-[acyl-carrier protein] + cis-dec-3-enoyl-[acyl-carrier protein] (n-C10:1) → CO2 + 3-oxo-cis-dodec-5-enoyl-[acyl-carrier protein] + acyl carrier protein in the cytoplasm. 3-oxoacyl-[acyl-carrier-protein] synthase (n-C12:1) (EC 2.3.1.41), encoded by SCO0548 or (SCO2390 or SCO1266).
- NADPH + H+ + 3-oxo-cis-dodec-5-enoyl-[acyl-carrier protein] ⇌ NADP+ + (R)-3-hydroxy-cis-dodec-5-enoyl-[acyl-carrier protein] in the cytoplasm. 3-oxoacyl-[acyl-carrier-protein] reductase (n-C12:1) (EC 1.1.1.100), encoded by SCO1815 or SCO1345 or SCO1346 or SCO4501 or SCO1831 or SCO4681 or SCO0330.
- (R)-3-hydroxy-cis-dodec-5-enoyl-[acyl-carrier protein] → H2O + trans-3-cis-5-dodecenoyl-[acyl-carrier protein] in the cytoplasm. 3-hydroxyacyl-[acyl-carrier-protein] dehydratase (n-C12:1) (EC 4.2.1.58), no gene assigned.
- H+ + NADH + trans-3-cis-5-dodecenoyl-[acyl-carrier protein] → NAD+ + cis-dodec-5-enoyl-[acyl-carrier protein] (n-C12:1) in the cytoplasm. enoyl-[acyl-carrier-protein] reductase (NADH) (n-C12:1) (EC 1.3.1.9), encoded by SCO1814.
- H+ + Malonyl-[acyl-carrier protein] + cis-dodec-5-enoyl-[acyl-carrier protein] (n-C12:1) → CO2 + 3-oxo-cis-myristol-7-eoyl-[acyl-carrier protein] + acyl carrier protein in the cytoplasm. 3-oxoacyl-[acyl-carrier-protein] synthase (n-C14:1) (EC 2.3.1.41), encoded by SCO0548 or (SCO2390 or SCO1266).
- NADPH + H+ + 3-oxo-cis-myristol-7-eoyl-[acyl-carrier protein] ⇌ NADP+ + (R)-3-hydroxy-cis-myristol-7-eoyl-[acyl-carrier protein] in the cytoplasm. 3-oxoacyl-[acyl-carrier-protein] reductase (n-C14:1) (EC 1.1.1.100), encoded by SCO1815 or SCO1345 or SCO1346 or SCO4501 or SCO1831 or SCO4681 or SCO0330.
- (R)-3-hydroxy-cis-myristol-7-eoyl-[acyl-carrier protein] → H2O + trans-3-cis-7-myristoleoyl-[acyl-carrier protein] in the cytoplasm. 3-hydroxyacyl-[acyl-carrier-protein] dehydratase (n-C14:1) (EC 4.2.1.58), no gene assigned.
- H+ + NADH + trans-3-cis-7-myristoleoyl-[acyl-carrier protein] → NAD+ + cis-tetradec-7-enoyl-[acyl-carrier protein] (n-C14:1) in the cytoplasm. enoyl-[acyl-carrier-protein] reductase (NADH) (n-C14:1) (EC 1.3.1.9), encoded by SCO1814.
- H+ + Malonyl-[acyl-carrier protein] + cis-tetradec-7-enoyl-[acyl-carrier protein] (n-C14:1) → CO2 + 3-oxo-cis-palm-9-eoyl-[acyl-carrier protein] + acyl carrier protein in the cytoplasm. 3-oxoacyl-[acyl-carrier-protein] synthase (n-C16:1) (EC 2.3.1.41), encoded by SCO0548 or (SCO2390 or SCO1266).
- NADPH + H+ + 3-oxo-cis-palm-9-eoyl-[acyl-carrier protein] ⇌ NADP+ + (R)-3-hydroxy-cis-palm-9-eoyl-[acyl-carrier protein] in the cytoplasm. 3-oxoacyl-[acyl-carrier-protein] reductase (n-C16:1) (EC 1.1.1.100), encoded by SCO1815 or SCO1345 or SCO1346 or SCO4501 or SCO1831 or SCO4681 or SCO0330.
- (R)-3-hydroxy-cis-palm-9-eoyl-[acyl-carrier protein] → H2O + trans-3-cis-9-palmitoleoyl-[acyl-carrier protein] in the cytoplasm. 3-hydroxyacyl-[acyl-carrier-protein] dehydratase (n-C16:1) (EC 4.2.1.58), no gene assigned.
- H+ + NADH + trans-3-cis-9-palmitoleoyl-[acyl-carrier protein] → NAD+ + cis-hexadec-9-enoyl-[acyl-carrier protein] (n-C16:1) in the cytoplasm. enoyl-[acyl-carrier-protein] reductase (NADH) (n-C16:1) (EC 1.3.1.9), encoded by SCO1814.
- H+ + Malonyl-[acyl-carrier protein] + cis-hexadec-9-enoyl-[acyl-carrier protein] (n-C16:1) → CO2 + 3-oxo-cis-vacc-11-enoyl-[acyl-carrier protein] + acyl carrier protein in the cytoplasm. 3-oxoacyl-[acyl-carrier-protein] synthase (n-C18:1) (EC 2.3.1.41), encoded by SCO0548 or (SCO2390 or SCO1266).
- NADPH + H+ + 3-oxo-cis-vacc-11-enoyl-[acyl-carrier protein] ⇌ NADP+ + (R)-3-hydroxy-cis-vacc-11-enoyl-[acyl-carrier protein] in the cytoplasm. 3-oxoacyl-[acyl-carrier-protein] reductase (n-C18:1) (EC 1.1.1.100), encoded by SCO1815 or SCO1345 or SCO1346 or SCO4501 or SCO1831 or SCO4681 or SCO0330.
- (R)-3-hydroxy-cis-vacc-11-enoyl-[acyl-carrier protein] → H2O + trans-3-cis-11-vacceoyl-[acyl-carrier protein] in the cytoplasm. 3-hydroxyacyl-[acyl-carrier-protein] dehydratase (n-C18:1) (EC 4.2.1.58), no gene assigned.
- H+ + NADH + trans-3-cis-11-vacceoyl-[acyl-carrier protein] → NAD+ + cis-octadec-11-enoyl-[acyl-carrier protein] (n-C18:1) in the cytoplasm. enoyl-[acyl-carrier-protein] reductase (NADH) (n-C18:1) (EC 1.3.1.9), encoded by SCO1814.
- NADPH + H+ + trans-3-cis-11-vacceoyl-[acyl-carrier protein] → NADP+ + cis-octadec-11-enoyl-[acyl-carrier protein] (n-C18:1) in the cytoplasm. enoyl-[acyl-carrier-protein] reductase (NADPH) (n-C18:1) (EC 1.3.1.10), encoded by SCO1814.
- NADPH + H+ + trans-3-cis-9-palmitoleoyl-[acyl-carrier protein] → NADP+ + cis-hexadec-9-enoyl-[acyl-carrier protein] (n-C16:1) in the cytoplasm. enoyl-[acyl-carrier-protein] reductase (NADPH) (n-C16:1) (EC 1.3.1.10), encoded by SCO1814.
- NADPH + H+ + trans-3-cis-7-myristoleoyl-[acyl-carrier protein] → NADP+ + cis-tetradec-7-enoyl-[acyl-carrier protein] (n-C14:1) in the cytoplasm. enoyl-[acyl-carrier-protein] reductase (NADPH) (n-C14:1) (EC 1.3.1.10), encoded by SCO1814.
- NADPH + H+ + trans-3-cis-5-dodecenoyl-[acyl-carrier protein] → NADP+ + cis-dodec-5-enoyl-[acyl-carrier protein] (n-C12:1) in the cytoplasm. enoyl-[acyl-carrier-protein] reductase (NADPH) (n-C12:1) (EC 1.3.1.10), encoded by SCO1814.
- NADPH + H+ + trans-Oct-2-enoyl-[acyl-carrier protein] → NADP+ + Octanoyl-ACP (n-C8:0ACP) in the cytoplasm. enoyl-[acyl-carrier-protein] reductase (NADPH) (n-C8:0) (EC 1.3.1.10), encoded by SCO1814.
- NADPH + H+ + trans-Hex-2-enoyl-[acyl-carrier protein] → NADP+ + Hexanoyl-ACP (n-C6:0ACP) in the cytoplasm. enoyl-[acyl-carrier-protein] reductase (NADPH) (n-C6:0) (EC 1.3.1.10), encoded by SCO1814.
- NADPH + H+ + But-2-enoyl-[acyl-carrier protein] → NADP+ + Butyryl-ACP (n-C4:0ACP) in the cytoplasm. enoyl-[acyl-carrier-protein] reductase (NADPH) (n-C4:0) (EC 1.3.1.10), encoded by SCO1814.
- H+ + Malonyl-[acyl-carrier protein] + Propionyl-ACP (n-C3:0ACP) → CO2 + 3-Oxopentanoyl-[acyl-carrier protein] + acyl carrier protein in the cytoplasm. 3-oxoacyl-[acyl-carrier-protein] synthase (n-C5:0) (EC 2.3.1.41), encoded by SCO0548 or (SCO2390 or SCO1266).
- NADPH + H+ + 3-Oxopentanoyl-[acyl-carrier protein] ⇌ NADP+ + (R)-3-Hydroxypentanoyl-[acyl-carrier protein] in the cytoplasm. 3-oxoacyl-[acyl-carrier-protein] reductase (n-C5:0) (EC 1.1.1.100), encoded by SCO1815 or SCO1345 or SCO1346 or SCO4501 or SCO1831 or SCO4681 or SCO0330.
- (R)-3-Hydroxypentanoyl-[acyl-carrier protein] → H2O + trans-pent-2-enoyl-[acyl-carrier protein] in the cytoplasm. 3-hydroxyacyl-[acyl-carrier-protein] dehydratase (n-C5:0) (EC 4.2.1.58), no gene assigned.
- H+ + NADH + trans-pent-2-enoyl-[acyl-carrier protein] → NAD+ + Pentanoyl-ACP (n-C5:0ACP) in the cytoplasm. enoyl-[acyl-carrier-protein] reductase (NADH) (n-C5:0) (EC 1.3.1.9), encoded by SCO1814.
- H+ + Malonyl-[acyl-carrier protein] + Pentanoyl-ACP (n-C5:0ACP) → CO2 + 3-Oxoheptanoyl-[acyl-carrier protein] + acyl carrier protein in the cytoplasm. 3-oxoacyl-[acyl-carrier-protein] synthase (n-C7:0) (EC 2.3.1.41), encoded by SCO0548 or (SCO2390 or SCO1266).
- NADPH + H+ + 3-Oxoheptanoyl-[acyl-carrier protein] ⇌ NADP+ + (R)-3-Hydroxyheptanoyl-[acyl-carrier protein] in the cytoplasm. 3-oxoacyl-[acyl-carrier-protein] reductase (n-C7:0) (EC 1.1.1.100), encoded by SCO1815 or SCO1345 or SCO1346 or SCO4501 or SCO1831 or SCO4681 or SCO0330.
- (R)-3-Hydroxyheptanoyl-[acyl-carrier protein] → H2O + trans-hep-2-enoyl-[acyl-carrier protein] in the cytoplasm. 3-hydroxyacyl-[acyl-carrier-protein] dehydratase (n-C7:0) (EC 4.2.1.58), no gene assigned.
- H+ + NADH + trans-hep-2-enoyl-[acyl-carrier protein] → NAD+ + Heptanoyl-ACP (n-C7:0ACP) in the cytoplasm. enoyl-[acyl-carrier-protein] reductase (NADH) (n-C7:0) (EC 1.3.1.9), encoded by SCO1814.
- H+ + Malonyl-[acyl-carrier protein] + Heptanoyl-ACP (n-C7:0ACP) → CO2 + 3-Oxononanoyl-[acyl-carrier protein] + acyl carrier protein in the cytoplasm. 3-oxoacyl-[acyl-carrier-protein] synthase (n-C9:0) (EC 2.3.1.41), encoded by SCO0548 or (SCO2390 or SCO1266).
- NADPH + H+ + 3-Oxononanoyl-[acyl-carrier protein] ⇌ NADP+ + (R)-3-Hydroxynonanoyl-[acyl-carrier protein] in the cytoplasm. 3-oxoacyl-[acyl-carrier-protein] reductase (n-C9:0) (EC 1.1.1.100), encoded by SCO1815 or SCO1345 or SCO1346 or SCO4501 or SCO1831 or SCO4681 or SCO0330.
- (R)-3-Hydroxynonanoyl-[acyl-carrier protein] → H2O + trans-non-2-enoyl-[acyl-carrier protein] in the cytoplasm. 3-hydroxyacyl-[acyl-carrier-protein] dehydratase (n-C9:0) (EC 4.2.1.58), no gene assigned.
- H+ + NADH + trans-non-2-enoyl-[acyl-carrier protein] → NAD+ + Nonanoyl-ACP (n-C9:0ACP) in the cytoplasm. enoyl-[acyl-carrier-protein] reductase (NADH) (n-C9:0) (EC 1.3.1.9), encoded by SCO1814.
- H+ + Malonyl-[acyl-carrier protein] + Nonanoyl-ACP (n-C9:0ACP) → CO2 + 3-Oxoundecanoyl-[acyl-carrier protein] + acyl carrier protein in the cytoplasm. 3-oxoacyl-[acyl-carrier-protein] synthase (n-C11:0) (EC 2.3.1.41), encoded by SCO0548 or (SCO2390 or SCO1266).
- NADPH + H+ + 3-Oxoundecanoyl-[acyl-carrier protein] ⇌ NADP+ + (R)-3-Hydroxyundecanoyl-[acyl-carrier protein] in the cytoplasm. 3-oxoacyl-[acyl-carrier-protein] reductase (n-C11:0) (EC 1.1.1.100), encoded by SCO1815 or SCO1345 or SCO1346 or SCO4501 or SCO1831 or SCO4681 or SCO0330.
- (R)-3-Hydroxyundecanoyl-[acyl-carrier protein] → H2O + trans-undec-2-enoyl-[acyl-carrier protein] in the cytoplasm. 3-hydroxyacyl-[acyl-carrier-protein] dehydratase (n-C11:0) (EC 4.2.1.58), no gene assigned.
- H+ + NADH + trans-undec-2-enoyl-[acyl-carrier protein] → NAD+ + Undecanoyl-ACP (n-C11:0ACP) in the cytoplasm. enoyl-[acyl-carrier-protein] reductase (NADH) (n-C11:0) (EC 1.3.1.9), encoded by SCO1814.
- H+ + Malonyl-[acyl-carrier protein] + Undecanoyl-ACP (n-C11:0ACP) → CO2 + 3-Oxotridecanoyl-[acyl-carrier protein] + acyl carrier protein in the cytoplasm. 3-oxoacyl-[acyl-carrier-protein] synthase (n-C13:0) (EC 2.3.1.41), encoded by SCO0548 or (SCO2390 or SCO1266).
- NADPH + H+ + 3-Oxotridecanoyl-[acyl-carrier protein] ⇌ NADP+ + (R)-3-Hydroxytridecanoyl-[acyl-carrier protein] in the cytoplasm. 3-oxoacyl-[acyl-carrier-protein] reductase (n-C13:0) (EC 1.1.1.100), encoded by SCO1815 or SCO1345 or SCO1346 or SCO4501 or SCO1831 or SCO4681 or SCO0330.
- (R)-3-Hydroxytridecanoyl-[acyl-carrier protein] → H2O + trans-tridec-2-enoyl-[acyl-carrier protein] in the cytoplasm. 3-hydroxyacyl-[acyl-carrier-protein] dehydratase (n-C13:0) (EC 4.2.1.58), no gene assigned.
- H+ + NADH + trans-tridec-2-enoyl-[acyl-carrier protein] → NAD+ + Tridecanoyl-ACP (n-C13:0ACP) in the cytoplasm. enoyl-[acyl-carrier-protein] reductase (NADH) (n-C13:0) (EC 1.3.1.9), encoded by SCO1814.
- H+ + Malonyl-[acyl-carrier protein] + Tridecanoyl-ACP (n-C13:0ACP) → CO2 + 3-Oxopentadecanoyl-[acyl-carrier protein] + acyl carrier protein in the cytoplasm. 3-oxoacyl-[acyl-carrier-protein] synthase (n-C15:0) (EC 2.3.1.41), encoded by SCO0548 or (SCO2390 or SCO1266).
- NADPH + H+ + 3-Oxopentadecanoyl-[acyl-carrier protein] ⇌ NADP+ + (R)-3-Hydroxypentadecanoyl-[acyl-carrier protein] in the cytoplasm. 3-oxoacyl-[acyl-carrier-protein] reductase (n-C15:0) (EC 1.1.1.100), encoded by SCO1815 or SCO1345 or SCO1346 or SCO4501 or SCO1831 or SCO4681 or SCO0330.
- (R)-3-Hydroxypentadecanoyl-[acyl-carrier protein] → H2O + trans-pentadec-2-enoyl-[acyl-carrier protein] in the cytoplasm. 3-hydroxyacyl-[acyl-carrier-protein] dehydratase (n-C15:0) (EC 4.2.1.58), no gene assigned.
- H+ + NADH + trans-pentadec-2-enoyl-[acyl-carrier protein] → NAD+ + Pentadecanoyl-ACP (n-C15:0ACP) in the cytoplasm. enoyl-[acyl-carrier-protein] reductase (NADH) (n-C15:0) (EC 1.3.1.9), encoded by SCO1814.
- H+ + Malonyl-[acyl-carrier protein] + Pentadecanoyl-ACP (n-C15:0ACP) → CO2 + 3-Oxoheptadecanoyl-[acyl-carrier protein] + acyl carrier protein in the cytoplasm. 3-oxoacyl-[acyl-carrier-protein] synthase (n-C17:0) (EC 2.3.1.41), encoded by SCO0548 or (SCO2390 or SCO1266).
- NADPH + H+ + 3-Oxoheptadecanoyl-[acyl-carrier protein] ⇌ NADP+ + (R)-3-Hydroxyheptadecanoyl-[acyl-carrier protein] in the cytoplasm. 3-oxoacyl-[acyl-carrier-protein] reductase (n-C17:0) (EC 1.1.1.100), encoded by SCO1815 or SCO1345 or SCO1346 or SCO4501 or SCO1831 or SCO4681 or SCO0330.
- (R)-3-Hydroxyheptadecanoyl-[acyl-carrier protein] → H2O + trans-heptadec-2-enoyl-[acyl-carrier protein] in the cytoplasm. 3-hydroxyacyl-[acyl-carrier-protein] dehydratase (n-C17:0) (EC 4.2.1.58), no gene assigned.
- H+ + NADH + trans-heptadec-2-enoyl-[acyl-carrier protein] → NAD+ + Heptadecanoyl-ACP (n-C17:0ACP) in the cytoplasm. enoyl-[acyl-carrier-protein] reductase (NADH) (n-C17:0) (EC 1.3.1.9), encoded by SCO1814.
- NADPH + H+ + trans-heptadec-2-enoyl-[acyl-carrier protein] → NADP+ + Heptadecanoyl-ACP (n-C17:0ACP) in the cytoplasm. enoyl-[acyl-carrier-protein] reductase (NADPH) (n-C17:0) (EC 1.3.1.10), encoded by SCO1814.
- NADPH + H+ + trans-pentadec-2-enoyl-[acyl-carrier protein] → NADP+ + Pentadecanoyl-ACP (n-C15:0ACP) in the cytoplasm. enoyl-[acyl-carrier-protein] reductase (NADPH) (n-C15:0) (EC 1.3.1.10), encoded by SCO1814.
- NADPH + H+ + trans-tridec-2-enoyl-[acyl-carrier protein] → NADP+ + Tridecanoyl-ACP (n-C13:0ACP) in the cytoplasm. enoyl-[acyl-carrier-protein] reductase (NADPH) (n-C13:0) (EC 1.3.1.10), encoded by SCO1814.
- NADPH + H+ + trans-undec-2-enoyl-[acyl-carrier protein] → NADP+ + Undecanoyl-ACP (n-C11:0ACP) in the cytoplasm. enoyl-[acyl-carrier-protein] reductase (NADPH) (n-C11:0) (EC 1.3.1.10), encoded by SCO1814.
- NADPH + H+ + trans-non-2-enoyl-[acyl-carrier protein] → NADP+ + Nonanoyl-ACP (n-C9:0ACP) in the cytoplasm. enoyl-[acyl-carrier-protein] reductase (NADPH) (n-C9:0) (EC 1.3.1.10), encoded by SCO1814.
- NADPH + H+ + trans-hep-2-enoyl-[acyl-carrier protein] → NADP+ + Heptanoyl-ACP (n-C7:0ACP) in the cytoplasm. enoyl-[acyl-carrier-protein] reductase (NADPH) (n-C7:0) (EC 1.3.1.10), encoded by SCO1814.
- NADPH + H+ + trans-pent-2-enoyl-[acyl-carrier protein] → NADP+ + Pentanoyl-ACP (n-C5:0ACP) in the cytoplasm. enoyl-[acyl-carrier-protein] reductase (NADPH) (n-C5:0) (EC 1.3.1.10), encoded by SCO1814.
- H+ + Malonyl-[acyl-carrier protein] + Ante-isovaleryl-ACP (ante-iso-C5:0ACP) → CO2 + 3-Oxoante-isoheptanoyl-[acyl-carrier protein] + acyl carrier protein in the cytoplasm. 3-oxoacyl-[acyl-carrier-protein] synthase (ante-iso-C7:0) (EC 2.3.1.41), encoded by SCO0548 or (SCO2390 or SCO1266).
- NADPH + H+ + 3-Oxoante-isoheptanoyl-[acyl-carrier protein] ⇌ NADP+ + (R)-3-Hydroxyante-isoheptanoyl-[acyl-carrier protein] in the cytoplasm. 3-oxoacyl-[acyl-carrier-protein] reductase (ante-iso-C7:0) (EC 1.1.1.100), encoded by SCO1815 or SCO1345 or SCO1346 or SCO4501 or SCO1831 or SCO4681 or SCO0330.
- (R)-3-Hydroxyante-isoheptanoyl-[acyl-carrier protein] → H2O + trans-ante-isohep-2-enoyl-[acyl-carrier protein] in the cytoplasm. 3-hydroxyacyl-[acyl-carrier-protein] dehydratase (ante-iso-C7:0) (EC 4.2.1.58), no gene assigned.
- H+ + NADH + trans-ante-isohep-2-enoyl-[acyl-carrier protein] → NAD+ + Ante-isoheptanoyl-ACP (ante-iso-C7:0ACP) in the cytoplasm. enoyl-[acyl-carrier-protein] reductase (NADH) (ante-iso-C7:0) (EC 1.3.1.9), encoded by SCO1814.
- H+ + Malonyl-[acyl-carrier protein] + Ante-isoheptanoyl-ACP (ante-iso-C7:0ACP) → CO2 + 3-Oxoante-isononanoyl-[acyl-carrier protein] + acyl carrier protein in the cytoplasm. 3-oxoacyl-[acyl-carrier-protein] synthase (ante-iso-C9:0) (EC 2.3.1.41), encoded by SCO0548 or (SCO2390 or SCO1266).
- NADPH + H+ + 3-Oxoante-isononanoyl-[acyl-carrier protein] ⇌ NADP+ + (R)-3-Hydroxyante-isononanoyl-[acyl-carrier protein] in the cytoplasm. 3-oxoacyl-[acyl-carrier-protein] reductase (ante-iso-C9:0) (EC 1.1.1.100), encoded by SCO1815 or SCO1345 or SCO1346 or SCO4501 or SCO1831 or SCO4681 or SCO0330.
- (R)-3-Hydroxyante-isononanoyl-[acyl-carrier protein] → H2O + trans-ante-isonon-2-enoyl-[acyl-carrier protein] in the cytoplasm. 3-hydroxyacyl-[acyl-carrier-protein] dehydratase (ante-iso-C9:0) (EC 4.2.1.58), no gene assigned.
- H+ + NADH + trans-ante-isonon-2-enoyl-[acyl-carrier protein] → NAD+ + Ante-isononanoyl-ACP (ante-iso-C9:0ACP) in the cytoplasm. enoyl-[acyl-carrier-protein] reductase (NADH) (ante-iso-C9:0) (EC 1.3.1.9), encoded by SCO1814.
- H+ + Malonyl-[acyl-carrier protein] + Ante-isononanoyl-ACP (ante-iso-C9:0ACP) → CO2 + 3-Oxoante-isoundecanoyl-[acyl-carrier protein] + acyl carrier protein in the cytoplasm. 3-oxoacyl-[acyl-carrier-protein] synthase (ante-iso-C11:0) (EC 2.3.1.41), encoded by SCO0548 or (SCO2390 or SCO1266).
- NADPH + H+ + 3-Oxoante-isoundecanoyl-[acyl-carrier protein] ⇌ NADP+ + (R)-3-Hydroxyante-isoundecanoyl-[acyl-carrier protein] in the cytoplasm. 3-oxoacyl-[acyl-carrier-protein] reductase (ante-iso-C11:0) (EC 1.1.1.100), encoded by SCO1815 or SCO1345 or SCO1346 or SCO4501 or SCO1831 or SCO4681 or SCO0330.
- (R)-3-Hydroxyante-isoundecanoyl-[acyl-carrier protein] → H2O + trans-ante-isoundec-2-enoyl-[acyl-carrier protein] in the cytoplasm. 3-hydroxyacyl-[acyl-carrier-protein] dehydratase (ante-iso-C11:0) (EC 4.2.1.58), no gene assigned.
- H+ + NADH + trans-ante-isoundec-2-enoyl-[acyl-carrier protein] → NAD+ + Ante-isoundecanoyl-ACP (ante-iso-C11:0ACP) in the cytoplasm. enoyl-[acyl-carrier-protein] reductase (NADH) (ante-iso-C11:0) (EC 1.3.1.9), encoded by SCO1814.
- H+ + Malonyl-[acyl-carrier protein] + Ante-isoundecanoyl-ACP (ante-iso-C11:0ACP) → CO2 + 3-Oxoante-isotridecanoyl-[acyl-carrier protein] + acyl carrier protein in the cytoplasm. 3-oxoacyl-[acyl-carrier-protein] synthase (ante-iso-C13:0) (EC 2.3.1.41), encoded by SCO0548 or (SCO2390 or SCO1266).
- NADPH + H+ + 3-Oxoante-isotridecanoyl-[acyl-carrier protein] ⇌ NADP+ + (R)-3-Hydroxyante-isotridecanoyl-[acyl-carrier protein] in the cytoplasm. 3-oxoacyl-[acyl-carrier-protein] reductase (ante-iso-C13:0) (EC 1.1.1.100), encoded by SCO1815 or SCO1345 or SCO1346 or SCO4501 or SCO1831 or SCO4681 or SCO0330.
- (R)-3-Hydroxyante-isotridecanoyl-[acyl-carrier protein] → H2O + trans-ante-isotridec-2-enoyl-[acyl-carrier protein] in the cytoplasm. 3-hydroxyacyl-[acyl-carrier-protein] dehydratase (ante-iso-C13:0) (EC 4.2.1.58), no gene assigned.
- H+ + NADH + trans-ante-isotridec-2-enoyl-[acyl-carrier protein] → NAD+ + Ante-isotridecanoyl-ACP (ante-iso-C13:0ACP) in the cytoplasm. enoyl-[acyl-carrier-protein] reductase (NADH) (ante-iso-C13:0) (EC 1.3.1.9), encoded by SCO1814.
- H+ + Malonyl-[acyl-carrier protein] + Ante-isotridecanoyl-ACP (ante-iso-C13:0ACP) → CO2 + 3-Oxoante-isopentadecanoyl-[acyl-carrier protein] + acyl carrier protein in the cytoplasm. 3-oxoacyl-[acyl-carrier-protein] synthase (ante-iso-C15:0) (EC 2.3.1.41), encoded by SCO0548 or (SCO2390 or SCO1266).
- NADPH + H+ + 3-Oxoante-isopentadecanoyl-[acyl-carrier protein] ⇌ NADP+ + (R)-3-Hydroxyante-isopentadecanoyl-[acyl-carrier protein] in the cytoplasm. 3-oxoacyl-[acyl-carrier-protein] reductase (ante-iso-C15:0) (EC 1.1.1.100), encoded by SCO1815 or SCO1345 or SCO1346 or SCO4501 or SCO1831 or SCO4681 or SCO0330.
- (R)-3-Hydroxyante-isopentadecanoyl-[acyl-carrier protein] → H2O + trans-ante-isopentadec-2-enoyl-[acyl-carrier protein] in the cytoplasm. 3-hydroxyacyl-[acyl-carrier-protein] dehydratase (ante-iso-C15:0) (EC 4.2.1.58), no gene assigned.
- H+ + NADH + trans-ante-isopentadec-2-enoyl-[acyl-carrier protein] → NAD+ + Ante-isopentadecanoyl-ACP (ante-iso-C15:0ACP) in the cytoplasm. enoyl-[acyl-carrier-protein] reductase (NADH) (ante-iso-C15:0) (EC 1.3.1.9), encoded by SCO1814.
- H+ + Malonyl-[acyl-carrier protein] + Ante-isopentadecanoyl-ACP (ante-iso-C15:0ACP) → CO2 + 3-Oxoante-isoheptadecanoyl-[acyl-carrier protein] + acyl carrier protein in the cytoplasm. 3-oxoacyl-[acyl-carrier-protein] synthase (ante-iso-C17:0) (EC 2.3.1.41), encoded by SCO0548 or (SCO2390 or SCO1266).